Pathway figure: Main biosynthetic pathway for the biosynthesis of cellulose
Paper: A mass and charge balanced metabolic model of Setaria viridis revealed mechanisms of proton balancing in C4 plants. Rahul Shaw, et al. BMC Bioinformatics. 2019;20:357. PMC6598292, Fig. 4
Possible Homo sapiens genes, matched automatically to the figure's text: PEPC, MAL, GLC1P

Caption: Main biosynthetic pathway for the biosynthesis of cellulose, XLFG-xylogucan and monolignols i.e., coumaryl, coniferyl and sinapyl alcohols under P B. The flux map shown here for M and BS is common to all the three biomass synthesis scenarios. Main routes for lignin, cellulose and XLFG-xylogucan biosynthesis are shown in the stem. Abbreviations: CA, carbonic anhydrase; PEPC, phosphoenolpyruvate carboxylase; MDH, malate dehydrogenase, PPDK, pyruvateorthophosphate-dikinase, RBC, ribulose-bisphosphate-carboxylase
